Compound: Thiopurine
KEGG compound C01756

Properties:
  Formula: C5H4N4S
  Exact mass: 152.0157
  Mol weight: 152.18

Reactions:
  S-Adenosyl-L-methionine + Thiopurine <=> S-Adenosyl-L-homocysteine + 6-Methylmercaptopurine (R03701, EC 2.1.1.67)

Comment:
  Generic compound in reaction hierarchy

Cross-references:
  PubChem: 4889
  ChEBI: 2208
  PDB-CCD: PM6[PDBj]
  NIKKAJI: J2.298E
